Compound: Calanolide A
KEGG compound C09147

Properties:
  Formula: C22H26O5
  Exact mass: 370.1780
  Mol weight: 370.44

Classification:
  Phytochemical compounds > Phenylpropanoids > Coumarins > Coumarins

Cross-references:
  CAS: 142632-32-4
  PubChem: 11339
  ChEBI: 65552
  KNApSAcK: C00002454
  J-GLOBAL: J500.414D
